THBS1: innate immunity interactions
Curated in InnateDB. Organism: Homo sapiens.

- Complex of 103 interactors (physical association). anti bait coimmunoprecipitation, peripheral blood, PMID 22278372
- THBS1 interacts with E2F1 (transcriptional regulation; THBS1 dna). chromatin immunoprecipitation assay, epithelial cell, embryonic kidney cell line, PMID 20976175
- THBS1 interacts with ELAVL1 (transcriptional regulation; THBS1 rna). coimmunoprecipitation, epithelial cell, breast adenocarcinoma cell line, PMID 18641687; affinity chromatography technology, epithelial cell, breast adenocarcinoma cell line, PMID 18641687
- THBS1 interacts with SPARC (physical association). solid phase assay, PMID 3402455
- THBS1 interacts with Sparc (physical association). solid phase assay, PMID 2745554